MNXR158703: Enoyl Coenzyme A Hydratase

Reaction: 10 NADH + 11 acetyl-CoA + 7 FADH2 + 24 H(+) = 7 FAD + 10 CoA + (13Z,16Z,19Z)-docosatrienoyl-CoA + 10 NAD(+) + 10 H2O
Mass and charge balanced.
Compounds:
- NADH (MNXM10; chebi:57945), C21H27N7O14P2, charge -2, SMILES NC(=O)C1=CN([C@@H]2O[C@H](COP(=O)([O-])OP(=O)([O-])OC[C@H]3O[C@@H](N4C=NC5=C4N=CN=C5N)[C@H](O)[C@@H]3O)[C@@H](O)[C@H]2O)C=CC1
- acetyl-CoA (MNXM1104266; chebi:57288), C23H34N7O17P3S, charge -4, SMILES CC(=O)SCCNC(=O)CCNC(=O)[C@H](O)C(C)(C)COP(=O)([O-])OP(=O)([O-])OC[C@H]1O[C@@H](N2C=NC3=C2N=CN=C3N)[C@H](O)[C@@H]1OP(=O)([O-])[O-]
- FADH2 (MNXM1105762; chebi:58307), C27H33N9O15P2, charge -2, SMILES CC1=CC2=C(C=C1C)N(C[C@H](O)[C@H](O)[C@H](O)COP(=O)([O-])OP(=O)([O-])OC[C@H]1O[C@@H](N3C=NC4=C3N=CN=C4N)[C@H](O)[C@@H]1O)C1=C(N2)C(=O)NC(=O)N1
- H(+) (MNXM1; mnx:PROTON), H, charge 1, SMILES [H+]
- FAD (MNXM1364149; chebi:57692), C27H33N9O15P2, charge 0, SMILES CC1=CC2=C(C=C1C)N(C[C@H](O)[C@H](O)[C@H](O)COP(=O)(O)OP(=O)(O)OC[C@H]1O[C@@H](N3C=NC4=C3N=CN=C4N)[C@H](O)[C@@H]1O)C1=NC(=O)NC(=O)C1=N2
- CoA (MNXM727276; chebi:57287), C21H32N7O16P3S, charge -4, SMILES CC(C)(COP(=O)([O-])OP(=O)([O-])OC[C@H]1O[C@@H](N2C=NC3=C2N=CN=C3N)[C@H](O)[C@@H]1OP(=O)([O-])[O-])[C@@H](O)C(=O)NCCC(=O)NCCS
- (13Z,16Z,19Z)-docosatrienoyl-CoA (MNXM744528; chebi:232574), C43H68N7O17P3S, charge -4, SMILES CC/C=C\C/C=C\C/C=C\CCCCCCCCCCCC(=O)SCCNC(=O)CCNC(=O)[C@H](O)C(C)(C)COP(=O)([O-])OP(=O)([O-])OC[C@H]1O[C@@H](N2C=NC3=C2N=CN=C3N)[C@H](O)[C@@H]1OP(=O)([O-])[O-]
- NAD(+) (MNXM8; chebi:57540), C21H26N7O14P2, charge -1, SMILES NC(=O)C1=CC=C[N+]([C@@H]2O[C@H](COP(=O)([O-])OP(=O)([O-])OC[C@H]3O[C@@H](N4C=NC5=C4N=CN=C5N)[C@H](O)[C@@H]3O)[C@@H](O)[C@H]2O)=C1
- H2O (WATER; mnx:WATER), H2O, charge 0, SMILES [H]O[H]

The same reaction in each source database:
- BiGG HMR_3432 (Enoyl Coenzyme A Hydratase): 11 Acetyl-CoA + 7 Flavin adenine dinucleotide reduced + 10 H+ + 10 Nicotinamide adenine dinucleotide - reduced = 10 Coenzyme A + 7 Flavin adenine dinucleotide oxidized + 10 H2O H2O + 10 Nicotinamide adenine dinucleotide + 13Z,16Z,19Z-Docosatrienoyl Coenzyme A
